Ortholog: tellurite resistance protein TerB
KEGG ortholog K05793
Symbol: terB
